Ortholog: glutaredoxin/glutathione-dependent peroxiredoxin
KEGG ortholog K24137
Symbol: PRX1
EC: 1.11.1.25, 1.11.1.27

[Reactions catalysed]
2 Glutathione + ROOH <=> Glutathione disulfide + H2O + ROH (R12578)

[Pathways]
Glutathione metabolism (map00480)
Metabolic pathways (map01100)

[Functional classification]
Enzymes > 1. Oxidoreductases > 1.11  Acting on a peroxide as acceptor > 1.11.1  Peroxidases > 1.11.1.25  glutaredoxin-dependent peroxiredoxin
Enzymes > 1. Oxidoreductases > 1.11  Acting on a peroxide as acceptor > 1.11.1  Peroxidases > 1.11.1.27  glutathione-dependent peroxiredoxin

[Genes in model organisms]
Saccharomyces cerevisiae (budding yeast): PRX1

[Cross-references]
COG: COG0450

[References]
Pedrajas JR et al. Glutaredoxin participates in the reduction of peroxides by the mitochondrial 1-CYS peroxiredoxin in Saccharomyces cerevisiae. Antioxid Redox Signal 13:249-58 (2010) doi:10.1089/ars.2009.2950
Greetham D and Grant CM. Antioxidant activity of the yeast mitochondrial one-Cys peroxiredoxin is dependent on thioredoxin reductase and glutathione in vivo. Mol Cell Biol 29:3229-40 (2009) doi:10.1128/MCB.01918-08
